esculetin modification (MetaCyc pathway; reactions matched in BKMS-react)

1. esculin + H2O = beta-D-glucose + 6,7-dihydroxycoumarin
   enzyme: mannan endo-1,4-beta-mannosidase (EC 3.2.1.78) [Arabidopsis thaliana MAN1, MAN2, MAN3, MAN4, MAN5, MAN6, MAN7, MANP; Bacillus subtilis subsp. subtilis str. 168 gmuG]; 4-hydroxy-7-methoxy-3-oxo-3,4-dihydro-2H-1,4-benzoxazin-2-yl glucoside beta-D-glucosidase (EC 3.2.1.182); beta-glucosidase (EC 3.2.1.21) [Homo sapiens GBA3; Escherichia coli K-12 bglX; Arabidopsis thaliana BGLU1, BGLU2, BGLU3, BGLU4, BGLU5, BGLU6, BGLU7, BGLU8, BGLU9, BGLU10, BGLU11, BGLU12];  (EC 2.4.1)
   note: natural substrates
   ids: MetaCyc RXN-13470; SABIO-RK 14395; BRENDA BS214486,BS446940
2. UDP-glucose + esculetin = UDP + esculetin 6-O-beta-D-glucoside
   enzyme:  (EC 2.4.1); flavonol 7-O-beta-glucosyltransferase (EC 2.4.1.237) [Arabidopsis thaliana UGT71C1, UGT71C4, UGT73B2, UGT74F1, UGT76E12, UGT89B1]
   note: natural substrates
   ids: MetaCyc RXN-14182; BRENDA BS390005
3. S-Adenosyl-L-methionine + Esculetin <=> S-Adenosyl-L-homocysteine + Isoscopoletin
   enzyme:  (EC 2.1.1)
   note: natural substrates
   ids: MetaCyc RXN-13474
4. UDP-alpha-D-glucose + esculetin = 4-O-beta-D-glucosyl-esculetin + UDP + H+
   enzyme: hydroxycinnamate 4-beta-glucosyltransferase (EC 2.4.1.126) [Arabidopsis thaliana UGT72E2, UGT72E3]
   note: natural substrates
   ids: MetaCyc RXN-13471
5. UDP-alpha-D-glucose + esculetin = 3-O-beta-D-glucosyl-esculetin + UDP + H+
   enzyme:  (EC 2.4.1)
   note: natural substrates
   ids: MetaCyc RXN-13472
6. aesculetin + S-adenosyl-L-methionine = scopoletin + S-adenosyl-L-homocysteine
   enzyme:  (EC 2.1.1); caffeoyl-CoA O-methyltransferase (EC 2.1.1.104) [Arabidopsis thaliana At1g67980, At4g26220, CCOAOMT1]; catechol O-methyltransferase (EC 2.1.1.6) [Homo sapiens COMT, TOMT; Mus musculus Comt, Tomt]
   note:          d; natural substrates
   ids: MetaCyc RXN-13473; BRENDA BS420244
7. S-Adenosyl-L-methionine + Isoscopoletin <=> S-Adenosyl-L-homocysteine + Scoparone
   enzyme:  (EC 2.1.1)
   note: natural substrates
   ids: MetaCyc RXN-13475
Gene names in square brackets are Swiss-Prot proteins with that EC number.